Curated chemical-gene interactions, Comparative Toxicogenomics Database
Organism: organism not stated

Interactions in context:
- cobamamide promotes the reaction [[MMUT protein results in increased metabolism of methylmalonyl-coenzyme A] which results in increased chemical synthesis of the compound] (PMID 16823967)
- [MMUT protein results in increased metabolism of methylmalonyl-coenzyme A] which results in increased chemical synthesis of the compound (PMID 16823967)

Compound: succinyl-coenzyme A (MeSH C012046)
